Histidine metabolism in Shigella dysenteriae Sd197
Subsystem of iSDY_1059, a genome-scale metabolic model of Shigella dysenteriae Sd197. It holds 1 reaction.

- H2O + Urocanate => 4-Imidazolone-5-propanoate in the cytosol. Urocanase (EC 4.2.1.49), no gene assigned. Closed in the default model.